demethylmenaquinol-6 biosynthesis II (MetaCyc pathway; reactions matched in BKMS-react)

-  (EC 2.5.1.M27): all-trans-hexaprenyl diphosphate + 1,4-dihydroxy-6-naphthoate = 6-carboxydemethylmenaquinol-6 + diphosphate
   note: natural substrates
   ids: MetaCyc RXN-22599
-  (EC 4.1.1.M24): 6-carboxydemethylmenaquinol-6 + H+ = demethylmenaquinol-6 + CO2
   note: natural substrates
   ids: MetaCyc RXN-14909
Gene names in square brackets are Swiss-Prot proteins with that EC number.